daunorubicin (Homo sapiens): relations recorded in Comparative Toxicogenomics Database

daunorubicin is used to produce 13-dihydrodaunorubicin.